atrochrysone carboxyl-[ACP] (cpd43054) in ModelSEED biochemistry

Formed in:
- 8 H+ + 8 Malonyl-CoA + ACP <=> 2 H2O + 8 CoA + 8 CO2 + atrochrysone carboxyl-[ACP] (rxn55636)
Consumed in:
- H2O + atrochrysone carboxyl-[ACP] <=> H+ + ACP + atrochrysone carboxylate (rxn55637)